plasmalogen degradation

10 reactions in ModelSEED biochemistry, ordered through shared intermediates.

1. unnamed reaction (rxn41459): H2O + PLASMENYLCHOLINE <=> 1-Alkenylglycerophosphocholine + Fatty-Acids. EC 3.1.1.4
2. 1-(1-alkenyl)-sn-glycero-3-phosphocholine aldehydohydrolase (rxn18022): H2O + 1-Alkenylglycerophosphocholine <=> Glycerophosphocholine + Aldehydes. EC 3.3.2.2
3. unnamed reaction (rxn47356): H2O + Alkyl-enyl-acyl-gly-P-EtOH-amines <=> 1-Alkenylglycerophosphoethanolamines + Fatty-Acids
4. alkenylglycerophosphoethanolamine hydrolase (rxn18023): H2O + 1-Alkenylglycerophosphoethanolamines <=> Glycerophosphoethanolamine + Aldehydes. EC 3.3.2.5
5. unnamed reaction (rxn40531): H2O + 1-Alkenylglycerophosphocholine <=> H+ + Choline + 1-Alkenyl-phosphoglycerol. EC 3.1.4.39
6. unnamed reaction (rxn41142): H2O + 1-Alkenylglycerophosphoethanolamines <=> H+ + Aminoethanol + 1-Alkenyl-phosphoglycerol
7. unnamed reaction (rxn43999): H2O + 1-Alkenylglycerophosphocholine <=> H+ + Phosphocholine + 1-Alkenyl-glycerol
8. unnamed reaction (rxn45936): H2O + 1-Alkenylglycerophosphoethanolamines <=> H+ + Phosphoethanolamine + 1-Alkenyl-glycerol
9. unnamed reaction (rxn46101): H2O + 1-Alkenylglycerophosphoethanolamines <=> Glycerophosphoethanolamine + Fatty-Aldehydes. EC 3.3.2.2
10. unnamed reaction (rxn46875): H2O + 1-Alkenylglycerophosphocholine <=> Glycerophosphocholine + Fatty-Aldehydes

Classes: Fatty Acid and Lipid Degradation; Degradation/Utilization/Assimilation